MNXR181123: alcohol dehydrogenase [NAD(P)+]

Reaction: NADH + (S)-(-)-citronellal = (1R,2S,4R)-neodihydrocarveol + NAD(+)
Not balanced or not checked.
Compounds:
- NADH (MNXM10; chebi:57945), C21H27N7O14P2, charge -2, SMILES NC(=O)C1=CN([C@@H]2O[C@H](COP(=O)([O-])OP(=O)([O-])OC[C@H]3O[C@@H](N4C=NC5=C4N=CN=C5N)[C@H](O)[C@@H]3O)[C@@H](O)[C@H]2O)C=CC1
- (S)-(-)-citronellal (MNXM6560; chebi:368), C10H18O, charge 0, SMILES CC(C)=CCC[C@H](C)CC=O
- (1R,2S,4R)-neodihydrocarveol (MNXM4156; chebi:152), C10H18O, charge 0, SMILES C=C(C)[C@@H]1CC[C@@H](C)[C@@H](O)C1
- NAD(+) (MNXM8; chebi:57540), C21H26N7O14P2, charge -1, SMILES NC(=O)C1=CC=C[N+]([C@@H]2O[C@H](COP(=O)([O-])OP(=O)([O-])OC[C@H]3O[C@@H](N4C=NC5=C4N=CN=C5N)[C@H](O)[C@@H]3O)[C@@H](O)[C@H]2O)=C1
EC numbers: 1.1.1.71 (alcohol dehydrogenase [NAD(P)(+)])

The same reaction in each source database:
- ModelSEED rxn35787 (alcohol dehydrogenase [NAD(P)+]; ALCOHOL-DEHYDROGENASE-NADP+-RXN.c.metaexp.CPD-10030_CPD-7986_NAD_NADH; alcohol dehydrogenase [NAD(P)]; alcohol:NAD(P)+ oxidoreductase; aldehyde reductase (NADPH/NADH); retinal reductase): NAD + H+ + (1R,2S,4R)-Neo-dihydrocarveol = NADH + (S)-(-)-Citronellal
